Automatic matches of the figure's words to Homo sapiens gene names (unchecked): CCR5, CD4, LSP1

Caption: Proposed scheme of the signaling pathway leading to immature dendritic cell chemotaxis upon exposure to M-tropic gp120.
Paper: HIV-1 gp120-induced migration of dendritic cells is regulated by a novel kinase cascade involving Pyk2, p38 MAP kinase, and LSP1. Appakkudal R. Anand, et al. Blood. 2009 Oct 22;114(17):3588-3600. PMC2766677, F7
Pathway figure: Proposed scheme of the signaling pathway leading to immature dendritic cell chemotaxis upon exposure to M-tropic gp120
